naringenin 8-dimethylallyltransferase
Rhea reaction RHEA:15433

Enzyme classification: EC 2.5.1.70, naringenin 8-dimethylallyltransferase
Equation: (2S)-naringenin + dimethylallyl diphosphate = sophoraflavanone B + diphosphate
Left side:
- (2S)-naringenin [(S)-naringenin]: CHEBI:17846; formula C15H12O5, charge 0; SMILES O=C1C[C@@H](c2ccc(O)cc2)Oc2cc(O)cc(O)c21
- dimethylallyl diphosphate [prenyl diphosphate(3−)]: CHEBI:57623; formula C5H9O7P2, charge -3; SMILES CC(C)=CCOP(=O)([O-])OP(=O)([O-])[O-]
Right side:
- sophoraflavanone B: CHEBI:50207; formula C20H20O5, charge 0; SMILES CC(C)=CCc1c(O)cc(O)c2c1O[C@H](c1ccc(O)cc1)CC2=O
- diphosphate [diphosphate(3−)]: CHEBI:33019; formula HO7P2, charge -3; SMILES O=P([O-])([O-])OP(=O)([O-])O
Reaction SMILES (left to right): O=C1C[C@@H](C2=CC=C(O)C=C2)OC2=CC(O)=CC(O)=C12.CC(C)=CCOP(=O)([O-])OP(=O)([O-])[O-]>>CC(C)=CCC1=C2O[C@H](C3=CC=C(O)C=C3)CC(=O)C2=C(O)C=C1O.O=P([O-])([O-])OP(=O)([O-])O
Status: approved, chemically balanced.
Cross-references: MetaCyc 2.5.1.70-RXN; KEGG R08951

Enzymes curated in Swiss-Prot (2 proteins, 1 organisms):
- Sophora flavescens (Shrubby sophora) (Radiusia flavescens): N8DT-1, Naringenin 8-dimethylallyltransferase 1, chloroplastic (B1B3P3; experimental; PMID:18218974); N8DT-2, Naringenin 8-dimethylallyltransferase 2, chloroplastic (B1B5P4; experimental; PMID:18218974)

Literature: PMID:18218974, PMID:10975499, PMID:14551337
